UDP-N-acetylbacillosamine N-acetyltransferase
EC 2.3.1.203
Class: Transferases > Acyltransferases > Transferring groups other than aminoacyl groups
Systematic name: acetyl-CoA:UDP-4-amino-4,6-dideoxy-N-acetyl-alpha-D-glucosamine N-acetyltransferase
Also called: UDP-4-amino-4,6-dideoxy-N-acetyl-alpha-D-glucosamine N-acetyltransferase; pglD (gene name)

## Reaction
acetyl-CoA + UDP-N-acetylbacillosamine = CoA + UDP-N,N'-diacetylbacillosamine

## Reactions in KEGG
UDP-2-acetamido-4-amino-2,4,6-trideoxy-alpha-D-glucose + Acetyl-CoA <=> UDP-N,N'-diacetylbacillosamine + CoA (R10099)

## Substrates
acetyl-CoA; UDP-N-acetylbacillosamine

## Products
CoA; UDP-N,N'-diacetylbacillosamine

## Pathways
O-Antigen nucleotide sugar biosynthesis (map00541)
Metabolic pathways (map01100)

## Comment
The product, UDP-N,N'-diacetylbacillosamine, is an intermediate in protein glycosylation pathways in several bacterial species, including N-linked glycosylation of certain L-asparagine residues in Campylobacter species [1,2] and O-linked glycosylation of certain L-serine residues in Neisseria species [3].

## Orthologs
UDP-N-acetylbacillosamine N-acetyltransferase (pglD, K15913)

## History
EC 2.3.1.203 created 2012, modified 2013

## References
Olivier NB et al. In vitro biosynthesis of UDP-N,N'-diacetylbacillosamine by enzymes of the Campylobacter jejuni general protein glycosylation system. Biochemistry 45:13659-69 (2006) PMID:17087520
Rangarajan ES et al. Structure and active site residues of PglD, an N-acetyltransferase from the bacillosamine synthetic pathway required for N-glycan synthesis in Campylobacter  jejuni. Biochemistry 47:1827-36 (2008) PMID:18198901
Hartley MD et al. Biochemical characterization of the O-linked glycosylation pathway in Neisseria gonorrhoeae responsible for biosynthesis of protein glycans containing N,N'-diacetylbacillosamine. Biochemistry 50:4936-48 (2011) PMID:21542610
